MNXR131951: maleimide hydrolase

Reaction: N-carbamoyl-2-oxoglycine (MNXM1088) + H(+) (MNXM1) = parabanic acid (MNXM67612) + H2O (WATER)
Mass and charge balanced.
EC numbers: 3.5.2.16 (maleimide hydrolase)

The same reaction in each source database:
- SABIO-RK 13330: H2O + Parabanic acid = Oxalureate
